Compound: Aldotetraouronic acid
KEGG compound C20573

Properties
* Formula: C22H36O19
* Exact mass: 604.1851
* Mol weight: 604.51

Pathways
* ABC transporters (map02010)

Cross-references
* PubChem: 172232310
